SynGO synapse annotation of Kcnh1
GO-CAM causal activity model. Organism: Mus musculus.
Rationale: 25556795 Fig 1, Voltage clamp experiments showing voltage-gated potassium-channel function. 25556795 Fig 6a-b,Increased paired pulse ratio (PPR) in KO. Biochemical process is inferred from: localisation of the channel and its general function, supported by changes in presynaptic function in the KO as a consequence of altered excitability. 6/2/2018 Pim - The in situ action of KCNH1 on membrane potential is not shown in the synapse itself. In stead, the authors show activity as VGPC in HEK cells (effects in situ on membrane potential could not be observed for reasons mentioned in the paper), show downstream effect on presynaptic calcium concentration (Fig.5) and SV exocytosis (Fig.6). Since the inference to 'voltage-gated ion channel activity involved in regulation of presynaptic membrane potential (GO:0099508)' is safely made, I approve of this annotation and created the secondary tems as well.. Experimental description: M&M: "Slices were prepared as described previously (Bao et al.2010). Briefly, KV10.1 KO mice and WT littermates (postnatal day (P)20-28) were ...." 6/2/2018 Pim - Overexpressed KCNH1 is of human species (traced back to PMID:15365094): "Here we describe the mechanism by which both drugs block human Eag1 (hEag1) channels"

Annotated activities:
1. activity of Kcnh1 [PMID 25556795]
   part of: regulation of synaptic vesicle exocytosis (occurs in parallel fiber to Purkinje cell synapse) [PMID 25556795]

Gene products: Kcnh1